# Class II transporters
Organism: Homo sapiens
Source: scConnect, family

Members (8):
SLC2A10, SLC2A11, SLC2A12, SLC2A5, SLC2A6, SLC2A7, SLC2A8, SLC2A9